Organism: Nocardia farcinica (strain IFM 10152)

Sub-pathway: dUMP from dCTP
Step 1 of 1: dCTP deaminase, dUMP-forming, gene dcd (NFA_54290), UniProt Q5YNG0, EC 3.5.4.30
  dCTP + 2 H2O = dUMP + NH4(+) + diphosphate [RHEA:19205]
  Evidence for the pathway: by sequence model

Sub-pathway: dUMP from dCTP (dUTP route)
Step 2 of 2: Deoxyuridine 5'-triphosphate nucleotidohydrolase, gene dut (NFA_37530), UniProt Q5YT90, EC 3.6.1.23
  dUTP + H2O = dUMP + diphosphate + H(+) [RHEA:10248]
  Cofactors: Mg(2+)
  Function: This enzyme is involved in nucleotide metabolism: it produces dUMP, the immediate precursor of thymidine nucleotides and it decreases the intracellular concentration of dUTP so that uracil cannot be incorporated into DNA.
  Evidence for the pathway: by sequence model

Pathway: dUMP biosynthesis (pyrimidine metabolism) in Nocardia farcinica (strain IFM 10152).
